A biochemical reaction

Equation:
UDP-D-xylose + 1,4-beta-D-Xylan <=> UDP + 1,4-beta-D-Xylan

Compounds:
  UDP (C00015, C9H14N2O12P2)
  UDP-D-xylose (C00190, C14H22N2O16P2)
  1,4-beta-D-Xylan (C02352, (C5H8O4)n)

Substrate-product pairs:
  UDP / UDP-D-xylose (RC00005)

Pathways:
  Amino sugar and nucleotide sugar metabolism (map00520)
  Metabolic pathways (map01100)

Name of this reaction: UDP-D-xylose:1,4-beta-D-xylan 4-beta-D-xylosyltransferase
KEGG reaction R03928

Enzymes:
  2.4.1.73 lipopolysaccharide glucosyltransferase II (EC 2.4.2.24)

Orthologs:
  1,4-beta-D-xylan synthase (K00770): Arabidopsis CSLD5

Comment:
  Same as: R06083

Cross-references:
  RHEA: 15292
